Protein SLG1 (SLG1, UniProt P54867)

Organism: Saccharomyces cerevisiae S288C

Regulation:
Protein SLG1 activates (+) RHO1 GDP-GTP exchange protein 1
Protein SLG1 activates (+) RHO1 GDP-GTP exchange protein 2

Function:
Plays a role during G1 to regulate entering or exiting the cell cycle. Involved in stress responses. Has a role in cell wall integrity signaling. Activates ROM1 or ROM2 catalyzed guanine nucleotide exchange toward RHO1. Important regulator of the actin cytoskeleton rearrangements in conditions of cell wall expansion and membrane stretching. Specifically required for the actin reorganization induced by hypo-osmotic shock. Multicopy suppressor of 1,3-beta-glucan synthase (GS). Activates GS upstream of RHO1. Acts positively on the PKC1-MAPK pathway. Activates transiently SLT2 during alkaline stress, which leads to an increase in the expression of several specific genes.